MNXR183617: reaction in the MetaNetX namespace

Reaction: 3,6-dichloropyridine-2,5-dione (MNXM147763) + H2O (WATER) = 6-chloro-3-hydroxypyridine-2,5-dione (MNXM147776) + 2 H(+) (MNXM1) + chloride (MNXM735978)
Mass and charge balanced.

The same reaction in each source database:
- ModelSEED rxn40689: H2O + 3,6-dichloropyridine-2,5-dione = 2 H+ + Cl- + 3-chloro-6-hydroxypyridine-2,5-dione
